# receptor-type tyrosine-protein phosphatase epsilon
KEGG ortholog K18033
Symbol: PTPRE
EC: 3.1.3.48

Functional classification:
KEGG Orthology (KO) > Brite Hierarchies > Protein families: metabolism > Protein phosphatases and associated proteins
Enzymes > 3. Hydrolases > 3.1  Acting on ester bonds > 3.1.3  Phosphoric-monoester hydrolases > 3.1.3.48  protein-tyrosine-phosphatase
Protein phosphatases and associated proteins > Protein tyrosine phosphatases (PTPs) > Class I PTPs (Classical) > Receptor PTPs

Genes in model organisms:
Homo sapiens (human): PTPRE
Mus musculus (house mouse): Ptpre
Rattus norvegicus (rat): Ptpre
Danio rerio (zebrafish): ptprea, ptpreb

Cross-references:
GO: 0005001

References:
Kraut-Cohen J et al. Protein-tyrosine phosphatase epsilon regulates Shc signaling in a kinase-specific manner: increasing coherence in tyrosine phosphatase signaling. J Biol Chem 283:4612-21 (2008) doi:10.1074/jbc.M708822200
Aga-Mizrachi S et al. Cytosolic protein tyrosine phosphatase-epsilon is a negative regulator of insulin signaling in skeletal muscle. Endocrinology 149:605-14 (2008) doi:10.1210/en.2007-0908
